Type: protein
Organism: Homo sapiens

Targets:
- [this protein] stabilizes BRAP by deubiquitination. PMID 23105109
- [this protein] down-regulates the activity of SQSTM1 by deubiquitination. PMID 27368102

Regulator: USP15
Identifier: Q9Y4E8
Protein name: Ubiquitin carboxyl-terminal hydrolase 15